Organism: Homo sapiens
Source: TRRUST v2
Content: regulatory links found by sentence-based text mining and checked by hand

Activated targets (3):
- IGH (immunoglobulin heavy locus): PMID 1423591
- TK1 (thymidine kinase 1): PMID 15831936
- TNFRSF17 (TNF receptor superfamily member 17): PMID 17621271

Targets, direction not stated (2):
- ID2 (inhibitor of DNA binding 2): PMID 24801987
- SPIB (Spi-B transcription factor): PMID 24801987

Transcription factor: POU2AF1 (POU class 2 homeobox associating factor 1)
